Automatic matches of the figure's words to Homo sapiens gene names (unchecked): ENAH, MFAP1

Caption: (a) Menaquinone biosynthetic pathway. an = 4–13; n = 9 in M. tuberculosis; n = 8 in S. aureus and E. coli. (b) MenE inhibitors that mimic the tightly bound OSB-AMP reaction intermediate. AMP = adenosine 5′-monophosphate; ATP = adenosine 5′-triphosphate; CoA = coenzyme A; IC50 = 50% inhibitory concentration; MIC = minimum inhibitory concentration; MRSA = methicillin-resistant S. aureus; PPi = inorganic pyrophosphate.
Paper: Stereoselective Synthesis, Docking, and Biological Evaluation of Difluoroindanediol-Based MenE Inhibitors as Antibiotics. Christopher E. Evans, et al. Org Lett. 2016 Dec 16;18(24):6384-6387. PMC5171203, F1
Pathway figure: Menaquinone biosynthetic pathway
